Organism: Acinetobacter baumannii (strain ATCC 17978 / DSM 105126 / CIP 53.77 / LMG 1025 / NCDC KC755 / 5377)

Sub-pathway: L-valine from pyruvate
Step 2 of 4: Ketol-acid reductoisomerase (NADP(+)), gene ilvC (A1S_0545), UniProt A3M254, EC 1.1.1.86
  (2R)-2,3-dihydroxy-3-methylbutanoate + NADP(+) = (2S)-2-acetolactate + NADPH + H(+) [RHEA:22068]
  (2R,3R)-2,3-dihydroxy-3-methylpentanoate + NADP(+) = (S)-2-ethyl-2-hydroxy-3-oxobutanoate + NADPH + H(+) [RHEA:13493]
  Cofactors: Mg(2+)
  Function: Involved in the biosynthesis of branched-chain amino acids (BCAA). Catalyzes an alkyl-migration followed by a ketol-acid reduction of (S)-2-acetolactate (S2AL) to yield (R)-2,3-dihydroxy-isovalerate. In the isomerase reaction, S2AL is rearranged via a Mg-dependent methyl migration to produce 3-hydroxy-3-methyl-2-ketobutyrate (HMKB). In the reductase reaction, this 2-ketoacid undergoes a metal-dependent reduction by NADPH to yield (R)-2,3-dihydroxy-isovalerate.
  Evidence for the pathway: by sequence model
Step 3 of 4: Dihydroxy-acid dehydratase, gene ilvD (A1S_3455), UniProt A3MAA0, EC 4.2.1.9
  (2R)-2,3-dihydroxy-3-methylbutanoate => 3-methyl-2-oxobutanoate + H2O [RHEA:24809]
  (2R,3R)-2,3-dihydroxy-3-methylpentanoate => (S)-3-methyl-2-oxopentanoate + H2O [RHEA:27694]
  Cofactors: [2Fe-2S] cluster, Mg(2+)
  Evidence for the pathway: by sequence model

Pathway: L-valine biosynthesis (amino-acid biosynthesis) in Acinetobacter baumannii (strain ATCC 17978 / DSM 105126 / CIP 53.77 / LMG 1025 / NCDC KC755 / 5377).
